MRPS16: pathway-derived functional interactions
Reactome functional interaction network. Organism: Homo sapiens.

MRPS16 acts on [catalysis, same complex, shared input] GADD45GIP1, MRPL1, MRPL10, MRPL11, MRPL12, MRPL13, MRPL14, MRPL15, MRPL16, MRPL17, MRPL18, MRPL19, MRPL2, MRPL20, MRPL21, MRPL22, MRPL23, MRPL24, MRPL27, MRPL28, MRPL3, MRPL30, MRPL32, MRPL33, MRPL34, MRPL35, MRPL36, MRPL37, MRPL38, MRPL39, MRPL4, MRPL40, MRPL41, MRPL42, MRPL43, MRPL44, MRPL45, MRPL46, MRPL47, MRPL48, MRPL49, MRPL50, MRPL51, MRPL52, MRPL53, MRPL54, MRPL55, MRPL57, MRPL58, MRPL9, OXA1L.
MRPS16 is functionally linked, without direction, to [same complex, shared input] GFM1, GFM2, MRRF, MTIF2, MTIF3, MTRF1L, TUFM.
MRPS16 is functionally linked, without direction, to [same complex] AURKAIP1, CHCHD1, DAP3, ERAL1, KGD4, MRPS10, MRPS11, MRPS12, MRPS14, MRPS15, MRPS17, MRPS18A, MRPS18B, MRPS18C, MRPS2, MRPS21, MRPS22, MRPS23, MRPS24, MRPS25, MRPS26, MRPS27, MRPS28, MRPS30, MRPS31, MRPS33, MRPS34, MRPS35, MRPS5, MRPS6, MRPS7, MRPS9, PTCD3.